SDC1: innate immunity interactions
Curated in InnateDB. Organism: Homo sapiens.

APP physically associates with SDC1 (physical association). protein array, PMID 21832049